Caption: Regulation of cardiac myofilament contractility by pharmacological modulation of the ANG II type 1 receptor (AT1R). ANG II stimulates G protein- and β-arrestin-2-mediated signaling at the AT1R, including Ca2+ release via the G protein pathway, alterations in Tm phosphorylation, and relative β- and α-MHC expression. The net effect of these signals after chronic ANG II stimulation is cardiac hypetrophy, increased Ca2+ sensitivity, increased maximum tension, and decreased Ca2+ cooperativity of cardiac myofilaments. Angiotensin receptor blockers (ARBs), such as Los, antagonize both G protein and β-arrestin pathways, blocking the cardiac hypertrophy and changes in myofilament contractility caused by ANG II. β-Arrestin-biased ligands, such as TRV, block ANG II-mediated cardiac hypertrophy but preserve or enhance the inotropic effects of altered myofilament phosphorylation. Orange shading indicates effects that may be adverse, whereas green shading indicates effects that may be beneficial in the setting of cardiovascular disease. GRK, G protein-coupled receptor kinases.
Paper: The β-arrestin-biased ligand TRV120023 inhibits angiotensin II-induced cardiac hypertrophy while preserving enhanced myofilament response to calcium. Michelle M. Monasky, et al. Am J Physiol Heart Circ Physiol. 2013 Sep 15;305(6):H856-H866. PMC3761345, F7
Pathway figure: Regulation of cardiac myofilament contractility by pharmacological modulation of the ANG II type 1 receptor (AT1R)
